Pathway figure: Chicken Prolactin, Growth Hormone and Their Receptors in the Immune System
Paper: The Role of Chicken Prolactin, Growth Hormone and Their Receptors in the Immune System. Guodong Mo, et al. Front Microbiol. 2022;13:900041. PMC9331192, F2
Possible Homo sapiens genes, matched automatically to the figure's text: GHR, JAK2, IGF1

Caption: Schematic representation of GH signaling pathway after virus infection. The interactions between GH and cytokines are ambiguous and contradictory but the ghrelin can induce GH secretion. After virus infection, the host cells increase the expression of ghrelin. Ghrelin stimulates the pituitary gland to increase GH secretion. Meanwhile, cells can also increase GH secretion by autocrine or paracrine pathways. Then GH binds to the GHR receptor on the cell membrane, and activates JAK/STAT, MAPK and PI3K signaling pathways, thus regulating the individual immune response. Moreover, GH combined with GHR to activate the IGF1by inducing the JAK2/STAT5 in response to immune response.
